# C1-unit interconversion, eukaryotes
KEGG module M00141
Class: Pathway modules > Metabolism of cofactors and vitamins > Cofactor and vitamin metabolism

## Reaction steps
1) Tetrahydrofolate => 5,10-Methylenetetrahydrofolate. 5,10-Methylenetetrahydrofolate + Glycine + H2O <=> Tetrahydrofolate + L-Serine (R00945, EC 2.1.2.1); catalysed by glycine hydroxymethyltransferase (glyA, SHMT, K00600). Genes: human SHMT1, SHMT2; budding yeast SHM1, SHM2; Arabidopsis SHM6, SHM7, EDA36, SHM4, SHM3, SHM1, SHM2; E. coli glyA.
2) 5,10-Methylenetetrahydrofolate => 5,10-Methenyltetrahydrofolate. 5,10-Methylenetetrahydrofolate + NADP+ <=> 5,10-Methenyltetrahydrofolate + NADPH (R01220, EC 1.5.1.5); catalysed by methylenetetrahydrofolate dehydrogenase (NADP+) / methenyltetrahydrofolate cyclohydrolase / formyltetrahydrofolate synthetase (MTHFD, K00288). Genes: human MTHFD1; budding yeast MIS1, ADE3. Alternatively: 5,10-Methylenetetrahydrofolate + NAD+ <=> 5,10-Methenyltetrahydrofolate + NADH (R01218, EC 1.5.1.15); catalysed by methylenetetrahydrofolate dehydrogenase(NAD+) / 5,10-methenyltetrahydrofolate cyclohydrolase (MTHFD2, K13403). Genes: human MTHFD2, MTHFD2L.
3) 5,10-Methenyltetrahydrofolate => 10-Formyltetrahydrofolate. 5,10-Methenyltetrahydrofolate + H2O <=> 10-Formyltetrahydrofolate + H+ (R01655, EC 3.5.4.9); catalysed by methylenetetrahydrofolate dehydrogenase (NADP+) / methenyltetrahydrofolate cyclohydrolase / formyltetrahydrofolate synthetase (MTHFD, K00288), methylenetetrahydrofolate dehydrogenase(NAD+) / 5,10-methenyltetrahydrofolate cyclohydrolase (MTHFD2, K13403). Genes: human MTHFD1, MTHFD2, MTHFD2L; budding yeast MIS1, ADE3.
4) 10-Formyltetrahydrofolate => Tetrahydrofolate. Tetrahydrofolate + Formate + ATP <=> ADP + Orthophosphate + 10-Formyltetrahydrofolate (R00943, EC 6.3.4.3); catalysed by methylenetetrahydrofolate dehydrogenase (NADP+) / methenyltetrahydrofolate cyclohydrolase / formyltetrahydrofolate synthetase (MTHFD, K00288), monofunctional C1-tetrahydrofolate synthase, mitochondrial (MTHFD1L, K13402). Genes: human MTHFD1, MTHFD1L; budding yeast MIS1, ADE3.

## Required orthologs, block by block
1) glycine hydroxymethyltransferase (glyA, SHMT, K00600)
2) methylenetetrahydrofolate dehydrogenase (NADP+) / methenyltetrahydrofolate cyclohydrolase / formyltetrahydrofolate synthetase (MTHFD, K00288) or [methylenetetrahydrofolate dehydrogenase(NAD+) / 5,10-methenyltetrahydrofolate cyclohydrolase (MTHFD2, K13403), then monofunctional C1-tetrahydrofolate synthase, mitochondrial (MTHFD1L, K13402)]

## Logical definition
K00600 (K00288,(K13403 K13402))

## Pathways
  One carbon pool by folate (map00670)
  Metabolic pathways (map01100)
  Biosynthesis of cofactors (map01240)
